ecopipam
Rattus norvegicus, Comparative Toxicogenomics Database, MeSH C058081

Ecopipam binds to protein:
- Drd1 (PMID 9109525)

Ecopipam results in decreased expression of mRNA:
- Fos (PMID 12807422)

Interactions in context:
- ecopipam binds to and results in decreased activity of DRD1 protein (PMID 1418306)
- zinc chloride inhibits the reaction [ecopipam binds to DRD1 protein] (PMID 9109525)
- ecopipam inhibits the reaction [Cocaine results in increased expression of FOS protein] (PMID 11172061)
- ecopipam inhibits the reaction [Dextroamphetamine results in increased expression of FOS mRNA] (PMID 12807422)
